Relations between molecules in a Homo sapiens pathway from PANTHER.
The pairs below are inferred automatically from reactions and complexes. Any citations are for those, not for the pair itself.

- Each of PANK1, PANK3 catalyses a step that precedes the step catalysed by PPCS [PMID 11479594, 11923312, 12095677, 12554685, 12906824, 14523052 and 7 more].
- PANK2 catalyses a step that precedes the step catalysed by PPCS [PMID 11479594, 11923312, 12095677, 12554685, 12906824, 14523052 and 6 more].
- PANK4 catalyses a step that precedes the step catalysed by PPCS [PMID 11923312].
- cysteine is consumed under control of PPCS.
- pantothenate is consumed under control of PANK1, PANK2, PANK3, PANK4.
- CTP(4-) is consumed under control of PPCS [PMID 11923312].
- Each of cysteine, CTP(4-) is used to produce cytidine 5'-monophosphate.
- DCAKD controls production of coenzyme A.
- PPCS controls production of cytidine 5'-monophosphate.
- cysteine reacts with CTP(4-).

Genes (6): DCAKD, PANK1, PANK2, PANK3, PANK4, PPCS
Small molecules (5): CTP(4-); coenzyme A; cysteine; cytidine 5'-monophosphate; pantothenate

Pathway: Coenzyme A biosynthesis